Compound: Hexachlorobenzene
KEGG compound C11042
Also called: HCB

## Properties
* Formula: C6Cl6
* Exact mass: 281.8131
* Mol weight: 284.77

## Pathways
* Chemical carcinogenesis - receptor activation (map05207)

## Networks
* Nuclear receptor signaling (cancer) (nt06227)

## Classification
* Endocrine disrupting compounds > Pesticides and herbicides > Others
* Pesticides > Pesticides > Fungicides > Organochlorine fungicides

## Cross-references
* CAS: 118-74-1
* PubChem: 13225
* NIKKAJI: J2.911D
